methionine degradation, DNA methylation in an organism that the file does not name
Subsystem of OptFlux repository model iJK849, a genome-scale metabolic model of an organism that the file does not name. It holds 1 reaction.

- adlmet + DNA -> S-Adenosyl-L-homocysteine + dna5mc in the cytosol. DCM, no gene assigned.